Pathway figure: Biosynthesis of isoprenoids in X
Paper: Sterol Regulatory Element-Binding Protein (Sre1) Promotes the Synthesis of Carotenoids and Sterols in Xanthophyllomyces dendrorhous. María Soledad Gutiérrez, et al. Front Microbiol. 2019;10:586. PMC6449425, FIGURE 1
Automatic matches of the figure's words to Homo sapiens gene names (unchecked): MVK, MVD, KLHL27

Caption: Biosynthesis of isoprenoids in X. dendrorhous. Mevalonate pathway (in green), astaxanthin (in orange) and ergosterol biosynthesis (in blue). The arrows represent catalytic steps and the respective enzyme encoding gene. Underline genes have been functionally characterized in X. dendrorhous. The ergosterol biosynthesis pathway was abbreviated based on the pathway described in S. cerevisiae. HMG-CoA, 3-hydroxy-3-methylglutaryl-CoA; MVA, mevalonate; MVA-P, mevalonate-5-phosphate; MVA-PP, mevalonate-5-pyrophosphate; IPP, isopentenyl-pyrophosphate; DMAPP, dimethylallyl-pyrophosphate; GPP, geranyl-pyrophosphate; FPP, farnesyl-pyrophosphate; GGPP, geranylgeranyl-pyrophosphate. Figure adapted from .
